Organism: Salmonella paratyphi A (strain ATCC 9150 / SARB42)

Sub-pathway: L-threonine from L-aspartate
Step 4 of 5: Homoserine kinase, gene thrB (SPA0003), UniProt Q5PDM3, EC 2.7.1.39
  L-homoserine + ATP = O-phospho-L-homoserine + ADP + H(+) [RHEA:13985]
  Location: Cytoplasm
  Evidence for the pathway: by sequence model

Pathway: L-threonine biosynthesis (amino-acid biosynthesis) in Salmonella paratyphi A (strain ATCC 9150 / SARB42).
